Transcription factor: ELK4 (ETS transcription factor ELK4)
Species: Homo sapiens
Database: OmniPath curated transcription factor targets

Targets, with the resources that list them (120):
- KIF24 (kinesin family member 24): ENCODE-proximal
- SCAND1 (SCAN domain containing 1): ENCODE-proximal
- CHERP (calcium homeostasis endoplasmic reticulum protein): ENCODE-proximal
- ARPC4 (actin related protein 2/3 complex subunit 4): ENCODE-proximal
- CCT5 (chaperonin containing TCP1 subunit 5): ENCODE-proximal
- ZNF696 (zinc finger protein 696): ENCODE-proximal
- HVCN1 (hydrogen voltage gated channel 1): ENCODE-distal
- TRMT112 (tRNA methyltransferase activator subunit 11-2): ENCODE-proximal
- NSUN2 (NOP2/Sun RNA methyltransferase 2): ENCODE-proximal
- PDE4DIP (phosphodiesterase 4D interacting protein): ENCODE-proximal
- SGIP1 (SH3GL interacting endocytic adaptor 1): ENCODE-distal
- SEC22B (SEC22 homolog B, vesicle trafficking protein): ENCODE-proximal
- ADPRHL1 (ADP-ribosylhydrolase like 1): ENCODE-proximal
- NME7 (NME/NM23 family member 7): ENCODE-proximal
- EGR2 (early growth response 2): ENCODE-proximal
- STX10 (syntaxin 10): ENCODE-proximal
- ODF2 (outer dense fiber of sperm tails 2): ENCODE-proximal
- VPS52 (VPS52 subunit of GARP complex): ENCODE-proximal
- RPL27A (ribosomal protein L27a): ENCODE-proximal
- RIMOC1 (RAB7A interacting MON1-CCZ1 complex subunit 1): ENCODE-proximal
- SREK1 (splicing regulatory glutamic acid and lysine rich protein 1): ENCODE-proximal
- MTRNR2L1 (MT-RNR2 like 1 (pseudogene)): ENCODE-proximal
- FAM32A (family with sequence similarity 32 member A): ENCODE-proximal
- RIPOR3 (RIPOR family member 3): ENCODE-distal
- NOP53 (NOP53 ribosome biogenesis factor): ENCODE-distal
- RPL12 (ribosomal protein L12): ENCODE-distal, ENCODE-proximal
- PYM1 (PYM1 exon junction complex associated factor): ENCODE-proximal
- LRSAM1 (leucine rich repeat and sterile alpha motif containing 1): ENCODE-proximal
- TNPO3 (transportin 3): ENCODE-proximal
- KBTBD4 (kelch repeat and BTB domain containing 4): ENCODE-proximal
- FANK1 (fibronectin type III and ankyrin repeat domains 1): ENCODE-proximal
- BRIX1 (biogenesis of ribosomes BRX1): ENCODE-proximal
- UNC45B (unc-45 myosin chaperone B): ENCODE-proximal
- WDR74 (WD repeat domain 74): ENCODE-proximal
- ARF4 (ARF GTPase 4): DoRothEA, ENCODE-proximal, ReMap
- SLC7A9 (solute carrier family 7 member 9): ENCODE-proximal
- SECISBP2 (SECIS binding protein 2): ENCODE-proximal
- RPS6 (ribosomal protein S6): ENCODE-proximal
- NLE1 (notchless homolog 1): ENCODE-proximal
- FOS (Fos proto-oncogene, AP-1 transcription factor subunit): CollecTRI, DoRothEA, ENCODE-proximal, ExTRI, FANTOM4, GEREDB, KEGG, NTNU.Curated, ReMap, RegNetwork, TRED, TRRUST; PMID 11846562, 20637912, 23063436, 8764983, 8986626, 9111305, 9130707, 9734357
- PTGS2 (prostaglandin-endoperoxide synthase 2): ENCODE-proximal
- ULK4 (unc-51 like kinase 4): ENCODE-proximal
- RBM3 (RNA binding motif protein 3): ENCODE-proximal
- ETFB (electron transfer flavoprotein subunit beta): ENCODE-distal
- MAP3K14 (mitogen-activated protein kinase kinase kinase 14): ENCODE-proximal
- FIRRM (FIGNL1 interacting regulator of recombination and mitosis): ENCODE-proximal
- ZNF335 (zinc finger protein 335): ENCODE-proximal
- SCNM1 (sodium channel modifier 1): ENCODE-proximal
- PRDX5 (peroxiredoxin 5): ENCODE-proximal
- EBI3 (Epstein-Barr virus induced 3): ENCODE-distal
- BLZF1 (basic leucine zipper nuclear factor 1): ENCODE-proximal
- PMF1 (polyamine modulated factor 1): ENCODE-proximal
- EGR1 (early growth response 1): CollecTRI, DoRothEA, ENCODE-proximal, ExTRI, JASPAR, KEGG, NTNU.Curated; PMID 10194767, 14770179, 23063436
- ATG101 (autophagy related 101): ENCODE-proximal
- UBASH3A (ubiquitin associated and SH3 domain containing A): ENCODE-distal
- MED17 (mediator complex subunit 17): ENCODE-proximal
- IRF3 (interferon regulatory factor 3): DoRothEA, ENCODE-proximal, ReMap
- METTL18 (methyltransferase 18, RPL3 N3(tau)-histidine): ENCODE-proximal
- BCL2L12 (BCL2 like 12): ENCODE-proximal
- CKS1B (CDC28 protein kinase regulatory subunit 1B): ENCODE-proximal
- RPL32 (ribosomal protein L32): ENCODE-proximal
- GPATCH4 (G-patch domain containing 4 (gene/pseudogene)): ENCODE-proximal
- LYSMD1 (LysM domain containing 1): ENCODE-proximal
- STOML2 (stomatin like 2): ENCODE-proximal
- NDUFS3 (NADH:ubiquinone oxidoreductase core subunit S3): ENCODE-proximal
- SHC1 (SHC adaptor protein 1): ENCODE-proximal
- INSIG2 (insulin induced gene 2): CollecTRI, ExTRI, GOA, NTNU.Curated, SIGNOR; PMID 20145255
- TMBIM6 (transmembrane BAX inhibitor motif containing 6): ENCODE-proximal
- NR4A1 (nuclear receptor subfamily 4 group A member 1): DoRothEA, ENCODE-proximal, ReMap
- ANKRD30BL (ankyrin repeat domain 30B like): ENCODE-proximal
- NFX1 (nuclear transcription factor, X-box binding 1): ENCODE-proximal
- ZNF408 (zinc finger protein 408): ENCODE-proximal
- MYO16 (myosin XVI): ENCODE-distal
- SRD5A1 (steroid 5 alpha-reductase 1): ENCODE-proximal
- MCL1 (MCL1 apoptosis regulator, BCL2 family member): CollecTRI, DoRothEA, ENCODE-proximal, TRRUST; PMID 21846680
- RPL37 (ribosomal protein L37): ENCODE-proximal
- RAD1 (RAD1 checkpoint DNA exonuclease): ENCODE-proximal
- ZNF384 (zinc finger protein 384): ENCODE-proximal
- LY86 (lymphocyte antigen 86): ENCODE-distal
- TRIM41 (tripartite motif containing 41): DoRothEA, ENCODE-proximal, ReMap
- RPS18 (ribosomal protein S18): ENCODE-proximal
- TADA3 (transcriptional adaptor 3): ENCODE-proximal
- TMEM258 (transmembrane protein 258): ENCODE-proximal
- NR1H2 (nuclear receptor subfamily 1 group H member 2): ENCODE-proximal
- MIDEAS (mitotic deacetylase associated SANT domain protein): DoRothEA, ENCODE-proximal, ReMap
- IER2 (immediate early response 2): DoRothEA, ENCODE-proximal, ReMap
- SURF6 (surfeit 6): ENCODE-proximal
- ING4 (inhibitor of growth family member 4): ENCODE-proximal
- TLE4 (TLE family member 4, transcriptional corepressor): ENCODE-proximal
- ISY1 (ISY1 spliceosome associated protein): ENCODE-proximal
- FASTKD4 (FASTK mitochondrial RNA regulator 4): ENCODE-proximal
- PCDH9 (protocadherin 9): ENCODE-proximal
- SNRPE (small nuclear ribonucleoprotein polypeptide E): ENCODE-proximal
- GNAI3 (G protein subunit alpha i3): ENCODE-proximal
- DDX39B (DExD-box helicase 39B): ENCODE-proximal
- NR2C2 (nuclear receptor subfamily 2 group C member 2): CollecTRI, DoRothEA, TRRUST; PMID 21126370
- CFL1 (cofilin 1): DoRothEA, ENCODE-proximal, ReMap
- GOLM2 (golgi membrane protein 2): ENCODE-proximal
- MRPL10 (mitochondrial ribosomal protein L10): ENCODE-proximal
- PDE12 (phosphodiesterase 12): ENCODE-proximal
- MAP3K7 (mitogen-activated protein kinase kinase kinase 7): ENCODE-proximal
- EIF1AD (eukaryotic translation initiation factor 1A domain containing): ENCODE-proximal
- RPL24 (ribosomal protein L24): ENCODE-proximal
- SULT2A1 (sulfotransferase family 2A member 1): ENCODE-distal
- LRRC46 (leucine rich repeat containing 46): ENCODE-proximal
- MUS81 (MUS81 structure-specific endonuclease subunit): DoRothEA, ENCODE-proximal, ReMap
- ATPSCKMT (ATP synthase c subunit lysine N-methyltransferase): ENCODE-proximal
- UTP25 (UTP25 small subunit processome component): ENCODE-proximal
- JUNB (JunB proto-oncogene, AP-1 transcription factor subunit): ENCODE-proximal
- NBPF1 (NBPF member 1): ENCODE-proximal
- PDCD6 (programmed cell death 6): ENCODE-proximal
- SIRT6 (sirtuin 6): ENCODE-proximal
- UBL7 (ubiquitin like 7): ENCODE-proximal
- ATP6V1D (ATPase H+ transporting V1 subunit D): ENCODE-proximal
- NUDT2 (nudix hydrolase 2): ENCODE-proximal
- FEN1 (flap structure-specific endonuclease 1): ENCODE-proximal
- B3GAT3 (beta-1,3-glucuronyltransferase 3): ENCODE-proximal
- PNN (pinin, desmosome associated protein): ENCODE-proximal
- FBXW2 (F-box and WD repeat domain containing 2): ENCODE-proximal
- ARHGAP1 (Rho GTPase activating protein 1): ENCODE-proximal
